Organism: Rhodopseudomonas palustris (strain BisB18)

Member: Thymidylate synthase, gene thyA (RPC_3266), UniProt Q211X8, EC 2.1.1.45
  dUMP + (6R)-5,10-methylene-5,6,7,8-tetrahydrofolate = 7,8-dihydrofolate + dTMP [RHEA:12104]
  Location: Cytoplasm
  Evidence for the pathway: by sequence model

Pathway: dTTP biosynthesis (pyrimidine metabolism) in Rhodopseudomonas palustris (strain BisB18).
